Organism: Homo sapiens

Regulation collected from pathway and interaction resources:
- [this gene product] ([this gene product]) activates [this gene product] [HINT, HPRD, HPRD-phos, Kinexus, NetPath, PhosphoSite, SIGNOR, dbPTM, iPTMnet, phosphoELM; PMID 10383400, 11410591, 11788586, 19706536, 25000588, 25254961, 27117263, 16252004, 14988727]
- VAV1 (Proto-oncogene vav) activates [this gene product] [HPRD, SPIKE, TCRcuration, Wang; PMID 10725744, 14673152, 21487479, 11956228, 15802604, 23109003, 23331499]
- LCK (Tyrosine-protein kinase Lck) activates [this gene product] [HINT, HPRD, HPRD-phos, Kinexus, PhosphoPoint, PhosphoSite, REACH, RLIMS-P, SIGNOR, Wang, dbPTM, iPTMnet, phosphoELM; PMID 10383400, 21964608, 10652356, 17548359, 22798961, 26090489]
- MAP4K3 (Mitogen-activated protein kinase kinase kinase kinase 3) activates [this gene product] [HPRD, IntAct, PhosphoSite, REACH, SIGNOR, iPTMnet, phosphoELM; PMID 21983831, 11772397, 16009340, 22330070, 22798961, 27343552]
- AKT1 acts on [this gene product] [TCRcuration; PMID 11410591, 23109003]
- AKT3 (RAC-gamma serine/threonine-protein kinase) acts on [this gene product] [TCRcuration; PMID 11410591, 23109003]
- FYN (Tyrosine-protein kinase Fyn) activates [this gene product] [HPRD, IntAct, Lit-BM-17, SIGNOR, SPIKE, Wang; PMID 10383400, 16713569]
- PDPK1 (3-phosphoinositide-dependent protein kinase 1) activates [this gene product] [PhosphoPoint, REACH, Reactome, SIGNOR, Wang; PMID 20863851, 15802604]
- AKT1 (RAC-alpha serine/threonine-protein kinase) acts on [this gene product] [HPRD, NetPath, PhosphoPoint, Wang; PMID 11410591]
- CARD10 (Caspase recruitment domain-containing protein 10) activates [this gene product] [SIGNOR; PMID 31792381]
- CD28 (T-cell-specific surface glycoprotein CD28) activates [this gene product] [KEGG, REACH, Wang; PMID 16009340]
- LYN (Tyrosine-protein kinase Lyn) activates [this gene product] [HPRD, Wang; PMID 11358993]
- PRKAA1 (5'-AMP-activated protein kinase catalytic subunit alpha-1) acts on [this gene product] [REACH, iPTMnet; PMID 22330070]
- Signalling regulators without a cited paper, each inhibits [this gene product]: AMBP, HRC, PTPN6 [KEGG]; CAPN1, CAPN2, PPP2CA [Wang]
- Signalling regulators without a cited paper, each activates [this gene product]: B2M, CD247, CD3D, CD3E, CD3G, CD4, CD80, CD86, CD8A, CD8B, GRAP2, HLA-A, HLA-DRA, HLA-DRB1, LAT, LCP2, PIK3R1, RAC1, RHOA, SRC, SYK, ZAP70 [Wang]
- RUNX1 (Runt-related transcription factor 1) induces transcription of [this gene product] [DoRothEA-A, ExTRI, PAZAR, Pavlidis2021, ReMap, TRRUST, DoRothEA confidence A; PMID 20019798, 21252065]
- FOXP3 (Forkhead box protein P3) regulates transcription of [this gene product] [HTRIdb; PMID 20554955]
- Small molecules without a cited paper, each acts on [this gene product]: 25141092, 9829523 [CancerDrugsDB]
- Phosphorylation at Tyr90 by LCK [HPRD, KEA, PhosphoSite, REACH, RLIMS-P, SIGNOR, dbPTM, phosphoELM; PMID 10652356, 22798961, 26090489]
- Phosphorylation at Thr219 by [this gene product] [HPRD, KEA, PhosphoSite, SIGNOR, phosphoELM; PMID 16252004]
- Phosphorylation at Thr538 by MAP4K3 [HPRD, PhosphoSite, REACH, SIGNOR, phosphoELM; PMID 21983831, 22330070, 22798961, 27343552]
- Phosphorylation at Ser676 by [this gene product] [KEA; PMID 16252004]
- Phosphorylation at Ser695 by [this gene product] [KEA; PMID 16252004]
- Binding partners, no direction known: BCL10 [SPIKE; PMID 14673152, 17363905, 21487479]; MALT1 [SPIKE; PMID 14673152, 17363905, 21487479]; PRKCZ [InnateDB, Lit-BM-17, SPIKE; PMID 17588663]

Intercellular roles and location: intracellular, plasma membrane, receptor
NetPath pathways: B cell receptor (BCR); Corticotropin-releasing hormone (CRH); Gastrin; Ghrelin; Notch; T Cell Receptor (TCR); Tumor necrosis factor (TNF) alpha; Wnt
SignaLink pathways: Receptor tyrosine kinase; T-cell receptor

Target: PRKCQ
Identifier: Q04759
Protein name: Protein kinase C theta type